Regulon: UxuR regulon
Species: Bacillus clausii KSM-K16
Database: RegPrecise 3
Biological process: Glucuronate utilization
Effector: Aldotetraouronic acid
Regulator family: GntR/Others
Regulator locus tag: ABC0604, ABC4047
Regulog: UxuR - Bacillales
Regulator type: Transcription factor
Regulation mode: repressor
Size: 8 genes in 3 operons
Method: comparative genomics reconstruction; positions are relative to the first gene's start codon

Regulated operons:
- uxmD-uxuA-uxuB. Site: CTACCACACTTGTATGGTAG at -146 (score 6). Genes: uxmD (ABC0630): Predicted mannuronate dehydrogenase (EC 1.1.1.131); uxuA (ABC0631): Mannonate dehydratase (EC 4.2.1.8); uxuB (ABC0632): D-mannonate oxidoreductase (EC 1.1.1.57).
- uxuR2-uxuP2-uxuQ2-uxuM2. Site: CTACCATATTTGTATGGTAG at -62 (score 5.8). Genes: uxuR2 (ABC4047): Transcriptional regulator of glucuronate utilization, GntR family; uxuP2 (ABC4046): Predicted glucuronate TRAP-type transporter, periplasmic component; uxuQ2 (ABC4045): Predicted glucuronate TRAP-type transporter, small permease component; uxuM2 (ABC4044): Predicted glucuronate TRAP-type transporter, large permease component.
- uxuR. Site: CTACCATACTAGTATAAGTA at -31 (score 5.4). Genes: uxuR (ABC0604): Transcriptional regulator of glucuronate utilization, GntR family.
